RHEA:51528: vanillate + H(+) = guaiacol + CO2

Left side:
- vanillate: CHEBI:16632; formula C8H7O4, charge -1; SMILES COc1cc(C(=O)[O-])ccc1O
- H(+) [hydron]: CHEBI:15378; formula H, charge 1; SMILES [H+]
Right side:
- guaiacol: CHEBI:28591; formula C7H8O2, charge 0; SMILES COc1ccccc1O
- CO2 [carbon dioxide]: CHEBI:16526; formula CO2, charge 0; SMILES O=C=O
Reaction SMILES (left to right): COC1=CC(C(=O)[O-])=CC=C1O.[H+]>>COC1=CC=CC=C1O.O=C=O
Status: approved, chemically balanced.

Enzymes curated in Swiss-Prot (3 proteins, 3 organisms):
- Escherichia coli O157:H7: edcC, Phenolic acid decarboxylase (Q7DBA7; experimental; PMID:15979273)
- Streptomyces sp. (strain D7): vdcC, Phenolic acid decarboxylase (Q9X697; experimental; PMID:15979273, PMID:10517592)
- Bacillus subtilis (strain 168): bsdC, Phenolic acid decarboxylase (P94405; curator inference; PMID:15979273)

Literature: PMID:15979273
